3-Methylcrotonyl-CoA carboxylase deficiency

Organism: Homo sapiens
Source: Reactome R-HSA-9909438

Parent pathway: Diseases of branched-chain amino acid catabolism

3-methylcrotonyl-CoA carboxylase catalyzes the reversible conversion of 3-methylcrotonyl-CoA to 3-methylglutaconyl-CoA, the fourth step in the catabolism of leucine (Chu et al, 2007; Son et al, 2020). MCCC is composed of two subunits encoded by MCCC1 and MCCC2. MCCC1 protein is covalently attached to a biotin moiety that is essential for the ATP dependent carboxylation activity, while MCCC2 contributes carboxyltransferase activity (Holzinger et al, 2001; Lau et al, 1979; Gallardo et al, 2001; Baumgartner et al, 2001).
Mutations in either subunit of the enzyme, MCCC1 and MCCC2, are associated with 3-methylcrotonyl-CoA carboxylase deficiency (MCCD), also known as 3-methylcrotonylglycinuria, an autosomal recessive inborn error of metabolism characterized by accumulation and excretion of 3-hydroxyvaleric acid and 3-methylcrotonylglycine (Bannwart et al, 1992; Lehnert et al, 1996; Baumgartner et al, 2005). MCCD is the most prevalent organic aciduria with frequencies ~ 1:50,000 but has variable clinical phenotypes. 1-2% of affected individuals are at risk of a severe adverse effect that manifests during the neonatal period with severe neurological impairment while ~10% of affected individuals develop only minor symptoms (Baumgartner et al, 2001; Gallardo et al, 2001; Gruenert et al, 2012).
Mutations in MCCC1 and MCCC2 have been identified that affect the stability or activity of the alpha or beta subunit, occasionally by compromising the essential biotinylation of the protein (Gallardo et al, 2001; Grunert et al, 2012; Fonseca et al, 2016; Dantas et al, 2005 ; Steen et al, 1999; Morscher et al, 2012 ; Baumgartner et al, 2001; 2004; Uematsu et al, 2007; Holzinger et al, 2001).
Evidence (PubMed): 32561715, 8831079, 11181649, 15359379, 22642865, 11170888, 1293382, 17360195, 15868465

Steps:

Reaction 1: MCCC mutants don't synthesize beta-methylglutaconyl-CoA
The following mutations in MCCC1 have been identified in patients with MCCC deficiency I. They have been shown to have compromised activity in vitro and are classified as either "likely pathological" or "pathological" in ClinVar despite variable clinical presentations:
M325R: appears to abolish the ability of the protein to be biotinylated, possibly affecting protein stability (Gallardo et al, 2001).
R385S: appears to affect protein activity without affecting stability. May act as a dominant negative (Steen et al, 1999; Gallardo et al, 2001; Baumgartner et al, 2001; Baumgartner et al, 2004; Fonseca et al, 2016; Dantas et al, 2005; Morscher et al, 2012).
L437P: abolishes enzyme activity (Baumgartner et al, 2001)
I460M: reduces enzyme activity to <1% (Murayama et al, 1997; Uematsu et al, 2007)
D532H: This mutation arises as a result of a nucleotide change causing an alteration of a splice site, and results in a truncated protein (Baumgartner et al, 2001)
V694*: This mutation leads to premature truncation and removes the essential biotinylation site (Holzinger et al, 2001)
The following mutations in MCCC2 have been identified in patients with MCCC deficiency II, have been shown to have compromised activity in vitro and are classified as either "likely pathological" or "pathological" in ClinVar, despite variable clinical presentations:
E99Q: this mutation shows no detectable MCCC activity in expression studies and variable clinical outcome (Baumgartner et al, 2001; Grünert et al, 2012).
S173L: no detectable MCCC activity in expression studies (Baumgartner et al, 2001).
H190Y: mutation of a highly conserved residue, severely decreased MCCC activity (Dantas et al, 2005)
V339M: ~4% residual MCCC activity with severe clinical outcome in two Turkish patients (Baumgartner et al, 2001).
G352R: mutation of a highly conserved residue, severely decreased MCCC activity (Dantas et al, 2005; Grünert et al, 2012)
A456V: mutation of a highly conserved residue, virtually no detectable MCCC activity (Dantas et al, 2005; Grünert et al, 2012).
Failed reaction: it does not take place, and no products form. Normal inputs: HCO3- + ATP + bMC-CoA
Compartment: mitochondrial matrix
Defective catalyst: MCCC mutant complexes, lacking its normal methylcrotonoyl-CoA carboxylase activity (EC 6.4.1.4)
Where:
  HCO3- = hydrogencarbonate
  bMC-CoA = 3-methylbut-2-enoyl-CoA(4-)
  MCCC mutant complexes = any of 6x(Btn-MCCC1 mutants:MCCC2), 6x(Btn-MCCC1:MCCC2 mutants)
  6x(Btn-MCCC1 mutants:MCCC2) = complex of 6 MCCC2, 6 Btn-MCCC1 mutants
  Btn-MCCC1 mutants = any of D532H Btn-MCCC1, I460M Btn-MCCC1, L437P Btn-MCCC1, M325R Btn-MCCC1, R385S Btn-MCCC1, V694* Btn-MCCC1
  D532H Btn-MCCC1: with N6-biotinyl-L-lysine at 681
  I460M Btn-MCCC1: with N6-biotinyl-L-lysine at 681
  L437P Btn-MCCC1: with N6-biotinyl-L-lysine at 681
  M325R Btn-MCCC1: with N6-biotinyl-L-lysine at 681
  R385S Btn-MCCC1: with N6-biotinyl-L-lysine at 681
  V694* Btn-MCCC1: with N6-biotinyl-L-lysine at 681
  6x(Btn-MCCC1:MCCC2 mutants) = complex of 6 MCCC2 mutants, 6 Btn-MCCC1
  MCCC2 mutants = any of A456V MCCC2, E99Q MCCC2, G352R MCCC2, H190Y MCCC2, S173L MCCC2, V339M MCCC2
  Btn-MCCC1: with N6-biotinyl-L-lysine at 681
Evidence (PubMed): 17968484, 11181649, 15359379, 11406611, 22642865, 11170888, 16010683, 9187484, 22264772, 27601257, 10485305

Participating genes (2): MCCC1, MCCC2